ATG5: innate immunity interactions
Curated in InnateDB. Organism: Homo sapiens.

ATG5 physically associates with DDX58 (RIG-I) (physical association). coimmunoprecipitation, epithelial cell, embryonic kidney cell line, PMID 17709747
ATG5 physically associates with IFIH1 (MDA5) (physical association). coimmunoprecipitation, epithelial cell, embryonic kidney cell line, PMID 17709747
ATG5 physically associates with ISYNA1 (IPS-1) (physical association). coimmunoprecipitation, epithelial cell, embryonic kidney cell line, PMID 17709747